Proteins that act on one lipid class, from SwissLipids.
SMILES: O1[C@@H]([C@@H]([C@@H]([C@H]([C@@H]1OC[C@@H](CO*)O*)O)O)O)CO

Proteins acting on it or on its members in Homo sapiens (Human): PNLIPRP2 (Pancreatic lipase-related protein 2)
Proteins acting on it or on its members in Cavia porcellus (Guinea pig): PNLIPRP2 (Pancreatic lipase-related protein 2)

This is 3-(beta-D-galactosyl)monooctanoyl-sn-glycerol.